Role of SDC-4 in the regulation of the integrin and FGF signaling pathways
Killing two birds with one stone: dual blockade of integrin and FGF signaling through targeting syndecan-4 in postoperative capsular opacification. Yingyan Qin, et al. Cell Death Dis. 2017 Jul;8(7):e2920. PMC5550862, F8

Schematic diagram of the role of SDC-4 in the regulation of the integrin and FGF signaling pathways. (a) SDC-4 functions as a co-receptor of integrin and mediates cell adhesion. ECM proteins, such as fibronectin, have an RGD sequence that binds to integrin and heparin-binding domains that bind to the polysaccharide side-chains of SDC-4, activating FAK and promoting focal adhesion formation. (b) SDC-4 also serves as a co-receptor of bFGF. The binding of FGF to FGFR activates PP1/2A, which leads to Ser183 dephosphorylation in the SDC-4 cytoplasmic tail. This dephosphorylation increases the binding affinity of PIP2 to SDC-4 and activates PKCα. PKCα further activates the PI3K/Akt/mTOR pathway. In addition, SDC-4 is required for the activation of ERK1/2, which also contributes to mTOR activation. Activation of PI3K/Akt/mTOR and ERK1/2 promotes the G1/S transition

Possible Homo sapiens genes, matched automatically to the figure's text: C2, CCND1, CDK2
Possible Mus musculus genes, matched automatically to the figure's text: C2, Ccnd1, Cdk2
